An enzyme

Reaction:
  UDP-4-deoxy-4-formamido-beta-L-arabinopyranose + ditrans,octacis-undecaprenyl phosphate = UDP + 4-deoxy-4-formamido-alpha-L-arabinopyranosyl ditrans,octacis-undecaprenyl phosphate

Reactions in KEGG:
  UDP-L-Ara4FN + di-trans,poly-cis-Undecaprenyl phosphate <=> Undecaprenyl phosphate alpha-L-Ara4FN + UDP (R07661)

Substrates:
  UDP-4-deoxy-4-formamido-beta-L-arabinopyranose; ditrans,octacis-undecaprenyl phosphate

Products:
  UDP; 4-deoxy-4-formamido-alpha-L-arabinopyranosyl ditrans,octacis-undecaprenyl phosphate

Pathways:
  O-Antigen nucleotide sugar biosynthesis (map00541)
  Metabolic pathways (map01100)

Name of this enzyme: undecaprenyl-phosphate 4-deoxy-4-formamido-L-arabinose transferase
EC 2.4.2.53
Class: Transferases > Glycosyltransferases > Pentosyltransferases
Systematic name: UDP-4-amino-4-deoxy-alpha-L-arabinose:ditrans,octacis-undecaprenyl phosphate 4-amino-4-deoxy-alpha-L-arabinosyltransferase
Also called: undecaprenyl-phosphate Ara4FN transferase; Ara4FN transferase; polymyxin resistance protein PmrF; UDP-4-amino-4-deoxy-alpha-L-arabinose:ditrans,polycis-undecaprenyl phosphate 4-amino-4-deoxy-alpha-L-arabinosyltransferase

Comment:
  The enzyme shows no activity with UDP-4-amino-4-deoxy-beta-L-arabinose.

Orthologs:
  undecaprenyl-phosphate 4-deoxy-4-formamido-L-arabinose transferase (arnC, pmrF, K10012): E. coli arnC

History:
  EC 2.4.2.53 created 2010 as EC 2.7.8.30, modified 2011, transferred 2013 to EC 2.4.2.53

References:
  Breazeale SD et al. Oxidative decarboxylation of UDP-glucuronic acid in extracts of polymyxin-resistant Escherichia coli. Origin of lipid a species modified with 4-amino-4-deoxy-L-arabinose. J Biol Chem 277:2886-96 (2002) PMID:11706007
  Breazeale SD et al. A formyltransferase required for polymyxin resistance in Escherichia coli and the modification of lipid A with 4-Amino-4-deoxy-L-arabinose. Identification and function oF UDP-4-deoxy-4-formamido-L-arabinose. J Biol Chem 280:14154-67 (2005) PMID:15695810
